# hydroxy-1-aminopropane acyltransferase
KEGG ortholog K28694
Symbol: rhbD
EC: 2.3.1.-

## Pathways
  Biosynthesis of various siderophores (map00975)
  Metabolic pathways (map01100)
  Biosynthesis of secondary metabolites (map01110)

## Modules
  Schizokinen biosynthesis, glutamate => schizokinen (M01054)
